MNXR169679: reaction in the MetaNetX namespace

Reaction: (5Z,8Z,11Z,14Z)-eicosatetraenoyl-CoA + serotonin = H(+) + N-[(5Z,8Z,11Z,14Z)-eicosatetraenoyl]-serotonin + CoA
Mass and charge balanced.

The same reaction in each source database:
- Rhea 51396: serotonin + (5Z,8Z,11Z,14Z)-eicosatetraenoyl-CoA = N-[(5Z,8Z,11Z,14Z)-eicosatetraenoyl]-serotonin + CoA + H(+)
